Pathway figure: A strategy to identify kinase inhibitor combinations to target proteins in the apoptotic pathway
Paper: Chemical Genetic Screens Identify Kinase Inhibitor Combinations that Target Anti-Apoptotic Proteins for Cancer Therapy. Jacob I. Contreras, et al. ACS Chem Biol. 2018 May 18;13(5):1148-1152. PMC6119178, F1
Text mining of the figure suggests these Homo sapiens genes: PMAIP1, MCL1, BCL2, CHMP2A, BCL2L2, BAD

Caption: A strategy to identify kinase inhibitor combinations to target proteins in the apoptotic pathway. (A) Overview of the approach. (B) Dox-inducible cell lines to identify Bcl-2/Bcl-xL/Bcl-w pathway and Mcl-1 pathway inhibitors.
